MNXR161217: Phospholipid: diacylglycerol acyltransferase (16:1(9Z)/20:4(5Z,8Z,11Z,14Z)/16:0)

Reaction: 1,2-Diacyl-sn-glycerol(16:1(9Z)/20:4(5Z,8Z,11Z,14Z)) + Phosphatidylcholine(20:5(5Z,8Z,11Z,14Z,17Z)/16:0) = 1-20:5(5Z,8Z,11Z,14Z,17Z)-2-lysophosphatidylcholine + Triacylglycerol (16:1(9Z)/20:4(5Z,8Z,11Z,14Z)/16:0)
Not balanced or not checked.
Compounds:
- 1,2-Diacyl-sn-glycerol(16:1(9Z)/20:4(5Z,8Z,11Z,14Z)) (MNXM1091528; biggM:12dgr1619Z204n6)
- Phosphatidylcholine(20:5(5Z,8Z,11Z,14Z,17Z)/16:0) (MNXM1093794; biggM:pc205n3160)
- 1-20:5(5Z,8Z,11Z,14Z,17Z)-2-lysophosphatidylcholine (MNXM1091654; biggM:1agpc205)
- Triacylglycerol (16:1(9Z)/20:4(5Z,8Z,11Z,14Z)/16:0) (MNXM1094199; biggM:tag1619Z204n6160)

The same reaction in each source database:
- BiGG PLDAGAT_HDE_ARA_PALM_PC_6_c (Phospholipid: diacylglycerol acyltransferase (16:1(9Z)/20:4(5Z,8Z,11Z,14Z)/16:0)): 1-20:5(5Z,8Z,11Z,14Z,17Z)-2-lysophosphatidylcholine + Triacylglycerol (16:1(9Z)/20:4(5Z,8Z,11Z,14Z)/16:0) = Phosphatidylcholine(20:5(5Z,8Z,11Z,14Z,17Z)/16:0) + 1,2-Diacyl-sn-glycerol(16:1(9Z)/20:4(5Z,8Z,11Z,14Z))
